Pathway: acetyl-CoA biosynthesis
Organism: Streptococcus thermophilus (strain ATCC BAA-491 / LMD-9)

Class: Metabolic intermediate biosynthesis

Sub-pathway: acetyl-CoA from acetate
Step 1 of 2: Acetate kinase, gene ackA (STER_1834), UniProt Q03IL2, EC 2.7.2.1
  acetate + ATP = acetyl phosphate + ADP [RHEA:11352]
  Cofactors: Mg(2+), Mn(2+)
  Location: Cytoplasm
  Function: Catalyzes the formation of acetyl phosphate from acetate and ATP. Can also catalyze the reverse reaction.
  Evidence for the pathway: by sequence model
